Possible Homo sapiens genes, matched automatically to the figure's text: ABI3

Caption: Model for the Modulation of Shade Elongation Responses by Retrograde Signals.In green plants with functional chloroplasts, low R/FR (i.e. canopy shade) signals promote accumulation of growth-promoting PIFs (via phyB deactivation) and also of growth-repressing HY5 (via phyA), likely to prevent an excessive elongation response. Persistent shading or other environmental factors challenging chloroplast function (including exogenous treatment with LIN or NF) can repress phyB inactivation, enhance HY5 expression, and likely promote HY5 stability, eventually resulting in decreased elongation growth. An independent pathway involves ABA, a CRT-derived hormone that represses shade-triggered hypocotyl elongation via ABI3 and ABI4. NF (but not LIN) prevents the production of ABA. As a result, loss of both HY5 and ABA in NF-treated hy5 seedlings allows them to elongate when exposed to low R/FR, whereas this hypocotyl response is blocked by low but detectable levels of ABA in LIN-treated mutants.
Paper: Chloroplasts Modulate Elongation Responses to Canopy Shade by Retrograde Pathways Involving HY5 and Abscisic Acid. Miriam Ortiz-Alcaide, et al. Plant Cell. 2019 Feb;31(2):384-398. PMC6447015, F10
Pathway figure: The Modulation of Shade Elongation Responses by Retrograde Signals.In green plants with functional chloroplasts, low R/FR (i.e
